phosphomecalonate degydratase small subunit
KEGG ortholog K09128
Symbol: acnX2
EC: 4.2.1.182

[Reactions catalysed]
(R)-5-Phosphomevalonate <=> trans-Anhydromevalonate 5-phosphate + H2O (R12894)

[Pathways]
Terpenoid backbone biosynthesis (map00900)
Metabolic pathways (map01100)
Biosynthesis of secondary metabolites (map01110)

[Modules]
C5 isoprenoid biosynthesis, mevalonate pathway, archaea (M00849)

[Functional classification]
Enzymes > 4. Lyases > 4.2  Carbon-oxygen lyases > 4.2.1  Hydro-lyases > 4.2.1.182  phosphomevalonate dehydratase

[Cross-references]
COG: COG1786

[References]
Hayakawa H et al. Modified mevalonate pathway of the archaeon Aeropyrum pernix proceeds via trans-anhydromevalonate 5-phosphate. Proc Natl Acad Sci U S A 115:10034-10039 (2018) PMID:30224495
Yoshida R et al. Reconstruction of the "Archaeal" Mevalonate Pathway from the Methanogenic Archaeon Methanosarcina mazei in Escherichia coli Cells. Appl Environ Microbiol 86:AEM.02889-19 (2020) PMID:31924615
